Reaction: ent-kaur-16-ene + 2 H(+) + 3 O2 + 3 NADPH = 3 NADP(+) + ent-kaur-16-en-19-oate + 4 H2O
Mass and charge balanced.
Compounds:
- ent-kaur-16-ene (MNXM1188; chebi:15415), C20H32, charge 0, SMILES C=C1C[C@@]23CC[C@@H]4C(C)(C)CCC[C@@]4(C)[C@@H]2CC[C@@H]1C3
- H(+) (MNXM1; mnx:PROTON), H, charge 1, SMILES [H+]
- O2 (MNXM735438; chebi:15379), O2, charge 0, SMILES O=O
- NADPH (MNXM738702; chebi:57783), C21H26N7O17P3, charge -4, SMILES NC(=O)C1=CN([C@@H]2O[C@H](COP(=O)([O-])OP(=O)([O-])OC[C@H]3O[C@@H](N4C=NC5=C4N=CN=C5N)[C@H](OP(=O)([O-])[O-])[C@@H]3O)[C@@H](O)[C@H]2O)C=CC1
- NADP(+) (MNXM5; chebi:58349), C21H25N7O17P3, charge -3, SMILES NC(=O)C1=CC=C[N+]([C@@H]2O[C@H](COP(=O)([O-])OP(=O)([O-])OC[C@H]3O[C@@H](N4C=NC5=C4N=CN=C5N)[C@H](OP(=O)([O-])[O-])[C@@H]3O)[C@@H](O)[C@H]2O)=C1
- ent-kaur-16-en-19-oate (MNXM728350; chebi:57297), C20H29O2, charge -1, SMILES C=C1C[C@@]23CC[C@H]4[C@@](C)(CCC[C@@]4(C)C(=O)[O-])[C@@H]2CC[C@@H]1C3
- H2O (WATER; mnx:WATER), H2O, charge 0, SMILES [H]O[H]

The same reaction in each source database:
- ModelSEED: 3 NADPH + 3 O2 + 2 H+ + ent-Kaurene = 4 H2O + 3 NADP + Kaurenic acid

Names: ent-kaurene oxidase; RXN-13190.c
EC numbers: 1.14.13.78 (Transferred entry: 1.14.14.86)
Source identifiers: ModelSEED rxn23455
MetaNetX MNXR176618
